Pathway figure: Hh pathway response in vertebrates
Paper: Making a leaner Hedgehog. Chih-wei Fan, et al. Nat Chem Biol. 2013 Apr;9(4):217-218. PMC4174596, F1
Text mining of the figure suggests these Homo sapiens genes: SMO, HHAT, PORCN

Caption: Hh pathway response in vertebrates. (a) The signal sequence (SS) is removed from the Hh precursor protein, and the C-terminal domain autocatalytically adds a cholesterol adduct. Hhat, the target of RU-SKI 43, mediates the palmitoylation of the N-terminal signaling domain. Fully processed Hh (HhNp) is released from the membrane by Dispatched (Disp) and chaperoned to other cells by Scube. HhNp engages a receptor complex that includes Ptch, resulting in inactivation of Ptch and activation of Smo in the primary cilium. The Gli DNA-binding proteins in turn initiate transcription of target genes in response to Smo activation. Loss of Hh palmitoylation has been shown to affect Hh release from the producing cell membrane, distribution to neighboring cells and activity in responsive cells. (b) The MBOATs constitute a large family of extracellular acyltransferases that mediate diverse fatty acylation events, including those important to Wnt, Hh and Ghrelin signaling. RU-SKI 43 joins a growing portfolio of MBOAT inhibitors that may be therapeutically useful.
